Pathway figure: Probiotics Interactions and the Modulation of Major Signalling Pathways in Host Model Organism Caenorhabditis elegans
Paper: Probiotics Interactions and the Modulation of Major Signalling Pathways in Host Model Organism Caenorhabditis elegans. Ramatchandirane Mahesh, et al. Indian J Microbiol. 2021 Dec;61(4):404-416. PMC8542015, F3
Candidate Caenorhabditis elegans genes, from OCR of the figure and alias matching: tol-1, sma-6, daf-6, jkk-1, tir-1, sma-3, sma-4, jnk-1, rack-1, sma-2, nsy-1, sek-1, daf-2, age-1, aap-1, pdk-1, akt-1, daf-18, skn-1, pptr-1, daf-16, pmk-1, ragc-1, raga-1, mir-1, kri-1, daf-15, bar-1, rheb-1
Candidate Homo sapiens genes, from OCR of the figure and alias matching: RACK1, PDK1, AKT1, KRI1, CTNNB1

Caption: Schematic representation of the most common signalling pathways influenced by probiotic strains employed in C. elegans studies. Abbreviations used: (1) IIS (insulin/insulin-like growth factor-1) pathway: DAF-2: dauer formation 2, PDK-1: phosphoinositide-dependent kinase 1, AKT-1: serine/threonine protein kinase DAF-16: dauer formation 16. (2) AMPK: 5′ AMP-activated protein kinase) pathway. (3) β-catenin pathway: BAR-1: β-catenin/armadillo Related-1; DBL-1: DPP/BMP-Like-1. (4) JNK pathway: JKK-1: c-Jun N-terminal kinase kinase; JNK-1: c-Jun N-terminal kinase. (5) p38 MAPK pathway: MAPK: mitogen-activated protein kinase; NSY-1: neuronal symmetry-1; PMK-1: p38 mitogen-activated protein kinase-1; RACK-1: receptor activated protein C kinase; SEK-1: SAPK/ERK kinase-1; SMA: small; TIR-1: toll interleukin-1 receptor-1.5. (6) Germline signalling: MIR1: microRNA1; KIR: Krev interaction trapped/cerebral cavernous malformation 1
